imidazoleglycerol-phosphate synthase, cyclase subunit (hisF1, PA5140)

Organism: Pseudomonas aeruginosa PAO1
Location: Cytoplasmic
General function: histidine biosynthetic process, metabolic process
Specific function: imidazoleglycerol-phosphate synthase activity, catalytic activity

Gene Ontology:
Component: imidazoleglycerol-phosphate synthase complex
Function: imidazoleglycerol-phosphate synthase activity; catalytic activity
Process: histidine biosynthetic process; metabolic process